Matrix metalloproteinases
Organism: Rattus norvegicus. WikiPathways WP278.
This pathway was inferred from Homo sapiens pathway WP129(r20953)] with a 87% conversion rate.
Classified as: cell-extracellular matrix signaling pathway

Matrix metalloproteinases (MMPs) are zinc-dependent endopeptidases; other family members are adamalysins, serralysins, and astacins. The MMPs belong to a larger family of proteases known as the metzincin superfamily.
Collectively they are capable of degrading all kinds of extracellular matrix proteins, but also can process a number of bioactive molecules. They are known to be involved in the cleavage of cell surface receptors, the release of apoptotic ligands (such as the FAS ligand), and chemokine/cytokine in/activation. MMPs are also thought to play a major role on cell behaviors such as cell proliferation, migration (adhesion/dispersion), differentiation, angiogenesis, apoptosis and host defense.

Source: Wikipedia


Also drawn, without a connecting line: Metalloelastase (Mmp12); Potential Inducers of Transcription (Bsg, Tcf20, Tnf); Matrilysin (Mmp7); Membrane-type MMPs (Mmp15, Mmp25, Mmp17, Mmp16, Mmp14, MMP24); Enamelysin (Mmp20); Gelatinases (Mmp2, Mmp9); Stromelysins (Mmp11, Mmp3, Mmp10); Inhibitors (Timp2, Timp1, Timp3, Timp4); Other (Mmp23, Mmp27, Mmp28, Mmp19, Mmp21); Collagenases (Mmp8, Mmp13, Mmp1a)

Gene products (29): Mmp23, Mmp27, Mmp2, Mmp11, Mmp15, Mmp25, Mmp9, Mmp3, Mmp28, Timp2, Mmp7, Mmp10, Mmp17, Mmp19, Bsg, Mmp12, Mmp16, Tcf20, Mmp14, Mmp21, Mmp20, Timp1, Mmp8, Mmp13, Timp3, Mmp24, Tnf, Mmp1, Timp4

Diagram labels: Based on Vu & Werb (2000); Matrix metalloproteinases: effectors of; development and normal physiology.; Genes Dev 14:2123-2133
References:
- Vu TH et al. (2000) Matrix metalloproteinases: effectors of development and normal physiology. Genes Dev. PMID 10970876